Text mining of the figure suggests these Homo sapiens genes: MTOR, ILK, RHO, CCND1

Caption: Mechanisms underlying SQ induced self-renewal. (a) Graph (inset) shows in cell western results for total ERK 1/2 for SQ (red) and flat (blue) across 0, 1, 4 and 24 h. ERK 1/2 was consistently lower on SQ when compared to the control (significantly at t = 0), and decreased progressively when moving through the cell cycle. ***p < 0.001, t-test. RNAseq analysis generated a network in IPA that links ERK 1/2 and adhesion-based signalling on SQ 24 h following release into the cycle after synchronisation. ERK 1/2 was also indicated to be down-regulated here. (b) Several genes associated with cell cycle progression (CDK1 (cdc2), cyclin B, cyclin D1) and those related to cycle repression (p18INK4C, p19INK4D and p21cip1) were up-regulated (green) on in cells on SQ (arrows point to all named genes). (c) Canonical pathway analysis underlines differential regulation of cell cycle (denoted as *) and adhesion (denoted as §) in cells on the SQ topography compared to those on control. A general trend of down-regulation can be observed across the majority of signalling groups for cells on on SQ. Note that only pathways with p < 0.05 are shown. A two-fold change cut-off was applied for RNAseq data (n = 3). (For interpretation of the references to colour in this figure legend, the reader is referred to the web version of this article.)
Paper: Nanotopography controls cell cycle changes involved with skeletal stem cell self-renewal and multipotency. Louisa C.Y. Lee, et al. Biomaterials. 2017 Feb;116:10-20. PMC5226065, F4
Pathway figure: Mechanisms underlying SQ induced self-renewal
